Kinetic measurements of one enzymatic reaction
Homo sapiens: 15-hydroxyprostaglandin dehydrogenase (NAD+) (EC 1.1.1.141), HPGD (P15428). Source: Critical residues for the coenzyme specificity of NAD+-dependent 15-hydroxyprostaglandin dehydrogenase (PMID 14592457).
  forward direction; tissue placenta
  values for mutant Q15K-W37R, pH 7.5, 37.0 °C: Km(Prostaglandin E2) 4.61e-05 M, Km(NADP+) 0.0009145 M, kcat/Km(Prostaglandin E2) 1.925 l g^-1 s^-1, kcat/Km(NADP+) 0.1317 l g^-1 s^-1
  values for mutant Q15R-W37R, pH 7.5, 37.0 °C: Km(Prostaglandin E2) 2.73e-05 M, Km(NADP+) 0.0008922 M, kcat/Km(Prostaglandin E2) 3.993 l g^-1 s^-1, kcat/Km(NADP+) 0.1133 l g^-1 s^-1
  values for mutant Q15K-D36A-W37R, pH 7.5, 37.0 °C: Km(Prostaglandin E2) 0.0001031 M, Km(NADP+) 0.0004587 M, kcat/Km(Prostaglandin E2) 0.1767 l g^-1 s^-1, kcat/Km(NADP+) 0.04 l g^-1 s^-1
  values for mutant Q15K-D36S-W37R, pH 7.5, 37.0 °C: Km(Prostaglandin E2) 0.0001068 M, Km(NADP+) 0.0004254 M, kcat/Km(Prostaglandin E2) 0.2367 l g^-1 s^-1, kcat/Km(NADP+) 0.06833 l g^-1 s^-1
  values for mutant A14S-Q15K-D36S-W37R, pH 7.5, 37.0 °C: Km(Prostaglandin E2) 3.1e-06 M, Km(Prostaglandin E2) 2.79e-05 M, kcat/Km(Prostaglandin E2) 1.128 l g^-1 s^-1, kcat/Km(Prostaglandin E2) 0.12 l g^-1 s^-1

Reaction: NADP+ + Prostaglandin E2 <-> H+ + NADPH + (5Z,13E)-11alpha-Hydroxy-9,15-dioxoprost-13-enoate (SABIO-RK)
MetaNetX Reaction: MNXR133611
Rhea Reaction: 63477 63476 63479 63478